# Fak-Pde4d5-Rack1 complex

Organism: Mus musculus
Source: CORUM
Cell line: squamous cell carcinomas (SCCs)
Reference: PMID 20493699

Fak-Pde4d5-Rack1 complex is a \u2018direction-sensing\u2019 complex that acts to recruit specific components of the cAMP second-messenger system to nascent integrin adhesions and to the leading edge of polarizing cells.

Subunits (3):
- Pde4d (phosphodiesterase 4D, cAMP specific): cAMP-specific 3',5'-cyclic phosphodiesterase 4D
- Ptk2 (PTK2 protein tyrosine kinase 2): Focal adhesion kinase 1
- Rack1 (receptor for activated C kinase 1): Receptor of activated protein C kinase 1

Synonyms: Pde4d-Ptk2-Rack1 complex
Functions: establishment of cell polarity; substrate adhesion-dependent cell spreading; focal adhesion
